ModelSEED biochemistry: compounds

1,1'-azobis(N,N-dimethylformamide) (cpd35767): formula C6H12N4O2, charge 0, mass 172.186; SMILES CN(C)C(=O)/N=N/C(=O)N(C)C; InChIKey VLSDXINSOMDCBK-BQYQJAHWSA-N; synonyms 3-(N,N-dimethylcarbamoylimido)-1,1-dimethylurea; N,N,N',N'-tetramethylazobisformamide; N,N,N',N'-tetramethylazodicarboxamide; N,N,N',N'-tetramethylazoformamide; TMAD; Tetramethylazodicarboxamide; azodicarboxylic acid bis-dimethylamide; diamide; MetaCyc CPD-21394
alpha-L-sorbofuranose (cpd35768): formula C6H12O6, charge 0, mass 180.157; SMILES OC[C@@H]1O[C@](O)(CO)[C@@H](O)[C@@H]1O; InChIKey RFSUNEUAIZKAJO-BGPJRJDNSA-N; MetaCyc CPD-15988; reaction: H+ [inside] + PTSH-PHOSPHORYLATED [inside] + alpha-L-sorbofuranose [outside] <=> Protein-Histidines [inside] + alpha-L-sorbofuranose 1-phosphate [inside] (rxn44266)
2-(2',4'-hexadiynylidene)-1,6-dioxaspiro[4,4]-non-3-ene (cpd35769): formula C13H12O2, charge 0, mass 200.237; SMILES CC#CC#C/C=C1\C=CC2(CCCO2)O1; InChIKey WTRXKCNFPMTAJV-KPKJPENVSA-N; synonyms tonghaosu; MetaCyc CPD-18001
kijanimicin (cpd35770): formula C67H99N2O24, charge -1, mass 1317.526; SMILES COC(=O)N[C@H]1[C@@H](C)O[C@@H](O[C@H]2C/C=C(/C)[C@@H]3C=C[C@@H]4[C@@H](O[C@H]5C[C@@H](O[C@H]6C[C@@H](O[C@H]7C[C@@H](O)[C@@H](O)[C@H](C)O7)[C@@H](O[C@@H]7C[C@@H](O)[C@@H](OC)[C@H](C)O7)[C@H](C)O6)[C@@H](O)[C@H](C)O5)[C@@H](C)C[C@H](C)[C@H]4[C@]3(C)C(=O)C3=C([O-])OC4(C[C@@H](C)C(CO)=C[C@H]4/C=C/2C)C3=O)C[C@]1(C)[N+](=O)[O-]; InChIKey HWLALZIEGGFXKV-DLIYIRNRSA-M; MetaCyc CPD-17824
1-lyso-2-C22:0-omega-hydroxyl-phosphatidic acid (cpd35771): formula C25H49O8P, charge -2, mass 508.631; SMILES O=C(CCCCCCCCCCCCCCCCCCCCCO)O[C@H](CO)COP(=O)([O-])[O-]; InChIKey JTGVYOAJURQLDS-XMMPIXPASA-L; synonyms 1-lyso-2-omega-hydroxyl-docosanoyl-phosphatidate; 2-C22:0-omega-OH-LPA; 2-C22:0-omega-hydroxy-lysophosphatidic acid; 2-C22:0-omega-hydroxyl-glycerol-3-phosphate; 2-omega-hydroxy-C22:0-LPA; sn-2-omega-hydroxy-C22:0-LPA; MetaCyc CPD-14827; reaction: Glycerol-3-phosphate + 22-hydroxy-docosanoyl-CoA <=> CoA + 1-lyso-2-C22:0-omega-hydroxyl-phosphatidic acid (rxn47519)
12-ethyl-8-propylbacteriochlorophyll d (cpd35772): formula C50H62MgN4O4, charge 0, mass 806.361; SMILES CCCC1=C(C)C2=Cc3c(C(C)O)c(C)c4[n]3[Mg]35<-[N]2=C1C=c1c(CC)c2c([n]13)=C(CC2=O)C1=[N]->5C(=C4)[C@@H](C)[C@@H]1CCC(=O)OC/C=C(\C)CC/C=C(\C)CCC=C(C)C; MetaCyc CPD-18852; reaction: H+ + Farnesyldiphosphate + 12-ethyl-8-propylbacteriochlorophyllide d <=> PPi + 12-ethyl-8-propylbacteriochlorophyll d (rxn47681)
2-methylpentadecanal (cpd35777): formula C16H32O, charge 0, mass 240.428; SMILES CCCCCCCCCCCCCC(C)C=O; InChIKey AULXFJFWCQVVTN-UHFFFAOYSA-N; MetaCyc CPD-15102; ChEBI 49190; reaction: 2-hydroxy-3-methylhexadecanoyl-CoA <=> Formyl-CoA + 2-methylpentadecanal (rxn48171)
C33 beta-D-mannosyl phosphomycoketide (cpd35778): formula C39H78O9P, charge -1, mass 722.014; SMILES CCCCCCCC[C@H](C)CCC[C@H](C)CCC[C@H](C)CCC[C@H](C)CCC[C@H](C)CCCOP(=O)([O-])O[C@H]1O[C@H](CO)[C@@H](O)[C@H](O)[C@@H]1O; InChIKey PAXRZAOQQDPEPJ-MKOUXDNLSA-M; synonyms beta-D-mannosyl C33-phosphomycoketide; MetaCyc CPD-18610
(+)-7-epi-jasmonoyl-L-alanine (cpd35779): formula C15H22NO4, charge -1, mass 280.343; SMILES CC/C=C\C[C@@H]1C(=O)CC[C@@H]1CC(=O)N[C@@H](C)C(=O)[O-]; InChIKey GQOBLZKNJFFBSM-LNDCSFGSSA-M; synonyms (+)-7-iso-jasmonate-L-alanine; (+)-7-iso-jasmonic acid-L-alanine; (+)-7-iso-jasmonic acid-L-alanine conjugate; (+)-7-iso-jasmonoyl-L-alanine; (+)-7-iso-jasmonyl-L-alanine; (+)-7-iso-JA-L-Ala; (3R,7S)-JA-L-Ala; MetaCyc CPD-19806; reaction: ATP + L-Alanine + Jasmonate <=> PPi + AMP + H+ + (+)-7-epi-jasmonoyl-L-alanine (rxn44882)
acetyl-methanofuran a (cpd35780): formula C36H41N4O16, charge -5, mass 785.737; SMILES CC(=O)NCc1cc(COc2ccc(CCNC(=O)CC[C@H](NC(=O)CC[C@H](NC(=O)CCC(C(=O)[O-])C(CCC(=O)[O-])C(=O)[O-])C(=O)[O-])C(=O)[O-])cc2)co1; InChIKey ASTJCCRNJOCUJI-PAIGMYNKSA-I; MetaCyc CPD-17236
(2S,3S)-2,3-diphenyloxirane (cpd35782): formula C14H12O, charge 0, mass 196.248; SMILES c1ccc([C@@H]2O[C@H]2c2ccccc2)cc1; InChIKey ARCJQKUWGAZPFX-KBPBESRZSA-N; synonyms (S,S)-stilbene oxide; S-trans-stilbene oxide; MetaCyc CPD-20317
xenorhabdin V (cpd35784): formula C13H18N2O2S2, charge 0, mass 298.417; SMILES CC(C)CCCC(=O)Nc1c2sscc-2n(C)c1=O; InChIKey KGJPNIILIDNCCD-UHFFFAOYSA-N; MetaCyc CPD-17946
(-)5,10-methylene-5,6,7,8-tetrahydrofolate (cpd35785): synonyms (-)CH2H4folate; MetaCyc CPD0-2616
5,6-dihydroxycytosine (cpd35787): formula C4H5N3O3, charge 0, mass 143.102; SMILES Nc1[nH]c(=O)[nH]c(=O)c1O; InChIKey SPOYOCCBDWULRZ-UHFFFAOYSA-N; MetaCyc CPD-18019
parthenolide-cysteine (cpd35789): formula C18H27NO5S, charge 0, mass 369.475; SMILES C/C1=C\CC[C@@]2(C)O[C@@H]2[C@H]2OC(=O)C(CSC[C@H]([NH3+])C(=O)[O-])[C@@H]2CC1; InChIKey RHQCLRDGUKOCCB-ZVGGQZNJSA-N; MetaCyc CPD-16773
welwitindolinone C isothiocyanate (cpd35791): formula C21H19ClN2O2S, charge 0, mass 398.906; SMILES C=C[C@]1(C)C(Cl)=C[C@H]2C(=O)[C@]1(N=C=S)c1cccc3c1[C@H](C(=O)N3)C2(C)C; InChIKey AVHUCHOOGRXBJM-CDHZIWFJSA-N; MetaCyc CPD-20812; reaction: S-Adenosyl-L-methionine + welwitindolinone C isothiocyanate <=> S-Adenosyl-homocysteine + H+ + N-methylwelwitindolinone C isothiocyanate (rxn44552)
4-epi-cubebol (cpd35792): formula C15H26O, charge 0, mass 222.37; SMILES CC(C)[C@H]1CC[C@H](C)[C@]23CC[C@](C)(O)[C@H]2[C@H]13; InChIKey KONGRWVLXLWGDV-DEPYFDJDSA-N; synonyms (+)-4-epicubebol; (3S,3aS,3bS,4R,7S,7aS)-3,7-dimethyl-4-(propan-2-yl)octahydro-1H-cyclopenta[1,3]cyclopropa[1,2]benzen-3-ol; (3S,3aS,3bS,4R,7S,7aS)-4-(2-hydroxypropan-2-yl)-7-methyloctahydro-1H-cyclopenta[1,3]cyclopropa[1,2]benzen-3-ol; MetaCyc CPD-20135; ChEBI 138041; reaction: H2O + Farnesyldiphosphate <=> PPi + 4-epi-cubebol (rxn42812)
7S,16R,17R-trihydroxy-4Z,8E,10Z,12E,14E,19Z-docosahexaenoate (cpd35793): formula C22H31O5, charge -1, mass 375.484; SMILES CC/C=C\C[C@@H](O)[C@H](O)/C=C/C=C/C=C\C=C\[C@@H](O)C/C=C\CCC(=O)[O-]; InChIKey IKFAUGXNBOBQDM-FYSWCGKBSA-M; synonyms aspirin triggered resolvin D2; MetaCyc CPD66-61; reaction: H2O + 7(8)-epoxy-17R-hydroxy-docosahexaenoate <=> 7S,16R,17R-trihydroxy-4Z,8E,10Z,12E,14E,19Z-docosahexaenoate (rxn43886)
10beta-cadin-4-en-10-ol (cpd35794): formula C15H26O, charge 0, mass 222.37; SMILES CC1=C[C@@H]2[C@@H](CC1)[C@@](C)(O)CC[C@H]2C(C)C; InChIKey LHYHMMRYTDARSZ-XQLPTFJDSA-N; synonyms Cedrelanol; epi-alpha-Cadinol; epi-alpha-cadinol; tau-cadinol; MetaCyc CPD-20138; ChEBI 138042; reaction: H2O + Farnesyldiphosphate => PPi + 10beta-cadin-4-en-10-ol (rxn41817)
N-{(2S)-1-[(carboxymethyl)amino]-1-oxobutan-2-yl}-L-glutamine (cpd35796): formula C11H18N3O6, charge -1, mass 288.28; SMILES CC[C@H](NC(=O)CC[C@H]([NH3+])C(=O)[O-])C(=O)NCC(=O)[O-]; InChIKey JCMUOFQHZLPHQP-BQBZGAKWSA-M; synonyms (gamma-L-glutamyl-(S)-2-aminobutanoyl-glycine; ophthalmate; ophthalmic acid; MetaCyc CPD-20340; reaction: ATP + Glycine + gamma-L-glutamyl-(S)-2-aminobutanoate <=> ADP + Phosphate + H+ + N-{(2S)-1-[(carboxymethyl)amino]-1-oxobutan-2-yl}-L-glutamine (rxn60351)
(22E,24R)-24-ethylcholesta-5,7,22-trien-3-beta-ol (cpd35798): formula C29H46O, charge 0, mass 410.682; SMILES CC[C@@H](/C=C/[C@@H](C)[C@H]1CC[C@H]2C3=CC=C4C[C@@H](O)CC[C@]4(C)[C@H]3CC[C@]12C)C(C)C; InChIKey OQMZNAMGEHIHNN-ZIJHXTSPSA-N; synonyms 24R-stigmasta-5,7,22-trien-3beta-ol; 7-dehydroporiferasterol; porifersta-5,7,22E-trienol; MetaCyc CPD-14899; reaction: NADPH + H+ + (22E,24R)-24-ethylcholesta-5,7,22-trien-3-beta-ol => NADP + 24S-ethylcholesta-5,7-dien-3beta-ol (rxn40879)
trisporate B (cpd35802): formula C18H23O4, charge -1, mass 303.377; SMILES CC(=O)CC/C=C(C)/C=C/C1=C(C)C(=O)CCC1(C)C(=O)[O-]; InChIKey AUOKEERYXZUYBN-UYVFLQAESA-M; synonyms trisporic acid B; MetaCyc CPD-21262
2-(2-methylpyridin-3-yl)ethanol (cpd35803): formula C8H11NO, charge 0, mass 137.181; SMILES Cc1ncccc1CCO; InChIKey MFPDJTXHKIFPNP-UHFFFAOYSA-N; synonyms 3-pyridineethanol, 2-methyl-; MetaCyc CPD-15779; reaction: H2O + Acceptor + 2-{1-[(4-Amino-2-methyl-5-pyrimidinyl)methyl]-2-methyl-1,2-dihydro-3-pyridinyl}ethanol <=> Toxopyrimidine + Donor-H2 + 2-(2-methylpyridin-3-yl)ethanol (rxn48177)
5-chloro-dCTP (cpd35804): formula C9H11ClN3O13P3, charge -4, mass 497.572; SMILES Nc1nc(=O)n([C@H]2C[C@H](O)[C@@H](COP(=O)([O-])OP(=O)([O-])OP(=O)([O-])[O-])O2)cc1Cl; InChIKey CWIPWSJBYPUOHM-RRKCRQDMSA-J; MetaCyc CPD-20928
1-lyso-2-C22:0-alpha,omega-dicaboxyl-phosphatidic acid (cpd35805): formula C25H46O9P, charge -3, mass 521.607; SMILES O=C([O-])CCCCCCCCCCCCCCCCCCCCC(=O)O[C@H](CO)COP(=O)([O-])[O-]; InChIKey POHJJGKCTRJDSU-HSZRJFAPSA-K; synonyms 2-C22:0-DCA-LPA; 2-C22:0-alpha,omega-dicaboxyl-glycerol-3-phosphate; 2-C22:0-alpha,omega-dicaboxyl-lysophosphatidic acid; sn-2-C22:0-DCA-LPA; MetaCyc CPD-14776; reaction: Glycerol-3-phosphate + 22-carboxy-docosanoyl-CoA <=> CoA + 1-lyso-2-C22:0-alpha,omega-dicaboxyl-phosphatidic acid (rxn41621)
1-ethyl-4-aminobutanoate (cpd35806): formula C6H14NO2, charge 1, mass 132.182; SMILES CCOC(=O)CCC[NH3+]; InChIKey MAFQLJCYFMKEJJ-UHFFFAOYSA-O; synonyms 1-ethyl-4-aminobutyrate; MetaCyc CPD0-2526
(3E,5E,7Z)-8-({(4Z,6Z,8E,10E,12Z,14E)-3-hydroxy-16-[(2-hydroxy-4-methylpentanoyl)amino]-4,9-dimethylhexadeca-4,6,8,10,12,14-hexaenoyl}amino)-2-methylnona-3,5,7-trienoate (cpd35807): formula C34H47N2O6, charge -1, mass 579.755; SMILES C/C(=C/C=C/C=C/C(C)C(=O)[O-])NC(=O)CC(O)/C(C)=C\C=C/C=C(C)/C=C/C=C\C=C\CNC(=O)C(O)CC(C)C; InChIKey KDQMRYTZELJKOB-MAHROAIDSA-M; synonyms bacillaene; MetaCyc CPD-21467
3-O-(6-O-(alpha-L-rhamnopyranosyl)-beta-D-glucopyranosyl)-7-O-(6-O-(trans-4-O-(6-O-(trans-4-O-(beta-D-glucopyranosyl)-caffeoyl)-beta-D-glucopyranosyl) caffeoyl)-beta-D-glucopyranosyl) delphinidin (cpd35808): formula C63H72O37, charge 0, mass 1421.24; SMILES C[C@H]1O[C@@H](OC[C@H]2O[C@@H](Oc3cc4c(=O)[cH-]c(=[O+][C@@H]5O[C@H](COC(=O)/C=C/c6ccc(O[C@@H]7O[C@H](COC(=O)/C=C/c8ccc(O[C@@H]9O[C@H](CO)[C@@H](O)[C@H](O)[C@H]9O)c(O)c8)[C@@H](O)[C@H](O)[C@H]7O)c(O)c6)[C@@H](O)[C@H](O)[C@H]5O)cc-4oc3-c3cc(O)c(O)c(O)c3)[C@H](O)[C@@H](O)[C@@H]2O)[C@@H](O)[C@@H](O)[C@@H]1O; InChIKey PUGQUTZGRNYVAN-XBIAKXLCSA-N; synonyms platyconin; MetaCyc CPD-16596
a holo malonate-decarboxylase (cpd35809): synonyms holo malonate-decarboxylase; MetaCyc CPD-15861
(4-nitrophenyl) hexadecanoate (cpd35814): formula C22H35NO4, charge 0, mass 377.523; SMILES CCCCCCCCCCCCCCCC(=O)Oc1ccc([N+](=O)[O-])cc1; InChIKey LVZSQWIWCANHPF-UHFFFAOYSA-N; synonyms 4-nitrophenyl palmitate; p-nitrophenyl hexadecanoate; p-nitrophenyl palmitate; para-nitrophenyl palmitate; MetaCyc CPD-21488; reaction: H2O + (4-nitrophenyl) hexadecanoate => H+ + Palmitate + PNP (rxn57293)
delphinidin 3-O-rutinoside-7-O-(6-O-(4-O-(6-O-(p-hydroxybenzoyl)-glucosyl)-oxybenzoyl)-glucoside) (cpd35815): formula C53H57O30, charge -1, mass 1175.023; SMILES C[C@@H]1O[C@@H](OC[C@H]2O[C@@H](OC3=Cc4c(O)cc(O[C@@H]5O[C@H](COC(=O)c6ccc(O[C@@H]7O[C@H](COC([O-])=C8C=CC(=O)C=C8)[C@@H](O)[C@H](O)[C@H]7O)cc6)[C@@H](O)[C@H](O)[C@H]5O)cc4OC3=C3CC(=O)C(=O)C(=O)C3)[C@H](O)[C@@H](O)[C@@H]2O)[C@H](O)[C@H](O)[C@H]1O; InChIKey KOLSHHXEMSRULP-CIBWSIAMSA-M; synonyms violdelphin; MetaCyc CPD-16561; reaction: 1-O-4-hydroxybenzoyl-beta-D-glucose + delphinidin 3-O-rutinoside-7-O-(6-O-(4-O-(glucosyl)-oxybenzoyl)-glucoside) <=> D-Glucose + H+ + delphinidin 3-O-rutinoside-7-O-(6-O-(4-O-(6-O-(p-hydroxybenzoyl)-glucosyl)-oxybenzoyl)-glucoside) (rxn42544)
3,4-dihydroxymandelonitrile beta-D-glucoside (cpd35816): formula C14H17NO8, charge 0, mass 327.29; SMILES N#C[C@H](O[C@@H]1O[C@H](CO)[C@@H](O)[C@H](O)[C@H]1O)c1ccc(O)c(O)c1; InChIKey GZROQPNGIUYLOP-GMDXDWKASA-N; synonyms (R)-3,4-dihydroxymandelonitrile beta-D-glucoside; MetaCyc CPD-14593; reaction: UDP-glucose + (R)-3,4-dihydroxymandelonitrile <=> UDP + H+ + 3,4-dihydroxymandelonitrile beta-D-glucoside (rxn46784)
(10Z)-nonadec-10-enoate (cpd35818): formula C19H35O2, charge -1, mass 295.484; SMILES CCCCCCCC/C=C\CCCCCCCCC(=O)[O-]; InChIKey BBOWBNGUEWHNQZ-KTKRTIGZSA-M; synonyms cis-nonadecenoate; MetaCyc CPD-20393